MNXR203482: 2-(methylaminoethyl)phosphonate dehydrogenase (acceptor)

Reaction: AH2 + methylamine + phosphonoacetaldehyde = A + 2-(methylaminoethyl)phosphonate + H2O
Not balanced or not checked.
Compounds:
- AH2 (MNXM1105763; chebi:17499), H4*, charge 0, SMILES [H][*]([H])([H])[H]
- methylamine (MNXM255; chebi:59338), CH6N, charge 1, SMILES [H]C([H])([H])[N+]([H])([H])[H]
- phosphonoacetaldehyde (MNXM803; chebi:58383), C2H4O4P, charge -1, SMILES O=CCP(=O)([O-])O
- A (MNXM35; chebi:13193), H4*, charge 0, SMILES [H][*]([H])([H])[H]
- 2-(methylaminoethyl)phosphonate (MNXM6736; chebi:231835), C3H10NO3P, charge 0, SMILES C[NH2+]CCP(=O)([O-])O
- H2O (WATER; mnx:WATER), H2O, charge 0, SMILES [H]O[H]
EC numbers: 1.5.99.16 (2-(methylaminoethyl)phosphonate dehydrogenase (acceptor))

The same reaction in each source database:
- Rhea 82003: 2-(methylaminoethyl)phosphonate + A + H2O = phosphonoacetaldehyde + methylamine + AH2
